Hydrazines
Rattus norvegicus, Comparative Toxicogenomics Database, MeSH D006834

Hydrazines analog binds to protein:
- Ar (PMID 23834240)

Interactions in context:
- Hydrazines analog inhibits the reaction [Dihydrotestosterone results in increased activity of AR protein] (PMID 23834240)
- Cadmium Chloride inhibits the reaction [[cobaltous chloride results in increased activity of HIF1A protein] which results in decreased susceptibility to Hydrazines] (PMID 14980978)
- [cobaltous chloride results in increased activity of HIF1A protein] which results in decreased susceptibility to Hydrazines (PMID 14980978)
